slc30a10 (ZFIN:ZDB-GENE-060608-2)
GO-CAM causal activity model. Organism: Danio rerio.

Annotated activities:
- slc30a10 acts causally upstream of or within manganese ion homeostasis [mutant phenotype: PMID 28692648]
- slc30a10 acts causally upstream of or within manganese ion transport [mutant phenotype: PMID 28692648]